Reaction: 18-hydroxy-(9Z)-octadecenoate (MNXM5428) + NADP(+) (MNXM5) = 18-oxooleic acid (MNXM6651) + NADPH (MNXM738702)
Mass and charge balanced.

The same reaction in each source database:
- MetaCyc: 18-hydroxyoleate + NADP+ => 18-oxo-oleate + NADPH + H+
- ModelSEED: NADP + 18-Hydroxyoleate = NADPH + H+ + 18-Oxooleate

Names: RXN-2121.c
EC numbers: 1.1.1; 1.1.1.-
Source identifiers: MetaCyc RXN-16416, ModelSEED rxn23772
MetaNetX MNXR120069
